EC 1.14.13.181: 13-deoxydaunorubicin hydroxylase (BRENDA)
Reaction: 13-deoxydaunorubicin + NADPH + H+ + O2 = 13-dihydrodaunorubicin + NADP+ + H2O
Class: Oxidoreductases > Acting on paired donors, with incorporation or reduction of molecular oxygen > With NADH or NADPH as one donor, and incorporation of one atom of oxygen into the other donor
Synonyms: DoxA, DoxA monooxygenase
BRENDA pathways: daunorubicin biosynthesis
KEGG pathways: Biosynthesis of secondary metabolites; Biosynthesis of type II polyketide products
MetaCyc pathways: daunorubicin biosynthesis; doxorubicin biosynthesis

Protein:
- Streptomyces peucetius, Streptomyces peucetius ATCC 27952 [Vetrive 2001, Rimal 2015]
- doxA (Q59971); Streptomyces sp. [Dickens 1996, Dickens 1997, Walczak 1999]
- doxA (Q9ZAU3); Streptomyces peucetius, Streptomyces peucetius ATCC 29050 [Lomovskaya 1999, Rimal 2018]

Natural substrates and products:
- the enzyme convert daunomycin to doxorubicin; Streptomyces sp. [Dickens 1996]
- 13-deoxycarminomycin + NADPH + H+ + O2 -> 13-dihydrocarminomycin + NADP+ + H2O (DoxA catalyzes three steps in the daunorubicin/doxorubicin biosynthesis pathway: hydroxylation at C13 of 13-deoxycarminomycin and 13-deoxydaunorubicin, oxidation at C-13 of 13-dihydrocarminomycin and daunorubicinol and the hydroxylation at C-14 of daunorubicin); Streptomyces sp. [Dickens 1997]
- 13-deoxycarminomycin + NADPH + H+ + O2 -> 13-dihydrocarminomycin + NADP+ + H2O (DoxA catalyzes three steps in the daunorubicin/doxorubicin biosynthesis pathway: hydroxylation at C13 of 13-deoxycarminomycin and 13-deoxydaunorubicin, oxidation at C-13 of 13-dihydrocarminomycin and daunorubicinol and the hydroxylation at C-14 of daunorubicin. It appears that the primary function of DoxA is to catalyze the enzymatic conversion of 13-deoxydaunorubicin to daunorubicin via daunorubicinol); Streptomyces sp. [Walczak 1999]
- 13-deoxydaunorubicin + NADPH + H+ + O2 -> 13-dihydrodaunorubicin + NADP+ + H2O (DoxA catalyzes three steps in the daunorubicin/doxorubicin biosynthesis pathway: hydroxylation at C13 of 13-deoxycarminomycin and 13-deoxydaunorubicin, oxidation at C-13 of 13-dihydrocarminomycin and daunorubicinol and the hydroxylation at C-14 of daunorubicin); Streptomyces sp. [Dickens 1997]
- 13-deoxydaunorubicin + NADPH + H+ + O2 -> 13-dihydrodaunorubicin + NADP+ + H2O (DoxA catalyzes three steps in the daunorubicin/doxorubicin biosynthesis pathway: hydroxylation at C13 of 13-deoxycarminomycin and 13-deoxydaunorubicin, oxidation at C-13 of 13-dihydrocarminomycin and daunorubicinol and the hydroxylation at C-14 of daunorubicin. It appears that the primary function of DoxA is to catalyze the enzymatic conversion of 13-deoxydaunorubicin to daunorubicin via daunorubicinol); Streptomyces sp. [Walczak 1999]
- 13-dihydrocarminomycin + NADPH + H+ + O2 -> carminomycin + NADP+ + H2O (DoxA catalyzes three steps in the daunorubicin/doxorubicin biosynthesis pathway: hydroxylation at C13 of 13-deoxycarminomycin and 13-deoxydaunorubicin, oxidation at C-13 of 13-dihydrocarminomycin and daunorubicinol and the hydroxylation at C-14 of daunorubicin); Streptomyces sp. [Dickens 1997]
- 13-dihydrocarminomycin + NADPH + H+ + O2 -> carminomycin + NADP+ + H2O (DoxA catalyzes three steps in the daunorubicin/doxorubicin biosynthesis pathway: hydroxylation at C13 of 13-deoxycarminomycin and 13-deoxydaunorubicin, oxidation at C-13 of 13-dihydrocarminomycin and daunorubicinol and the hydroxylation at C-14 of daunorubicin. It appears that the primary function of DoxA is to catalyze the enzymatic conversion of 13-deoxydaunorubicin to daunorubicin via daunorubicinol); Streptomyces sp. [Walczak 1999]
- 13-dihydrodaunorubicin + NADPH + H+ + O2 -> daunorubicin + NADP+ + 2 H2O (DoxA catalyzes three steps in the daunorubicin/doxorubicin biosynthesis pathway: hydroxylation at C13 of 13-deoxycarminomycin and 13-deoxydaunorubicin, oxidation at C-13 of 13-dihydrocarminomycin and daunorubicinol and the hydroxylation at C-14 of daunorubicin); Streptomyces sp. [Dickens 1997]
- 13-dihydrodaunorubicin + NADPH + H+ + O2 -> daunorubicin + NADP+ + H2O (DoxA catalyzes three steps in the daunorubicin/doxorubicin biosynthesis pathway: hydroxylation at C13 of 13-deoxycarminomycin and 13-deoxydaunorubicin, oxidation at C-13 of 13-dihydrocarminomycin and daunorubicinol and the hydroxylation at C-14 of daunorubicin. It appears that the primary function of DoxA is to catalyze the enzymatic conversion of 13-deoxydaunorubicin to daunorubicin via daunorubicinol); Streptomyces sp. [Walczak 1999]
- daunomycin + NADPH + H+ + O2 -> doxorubicin + NADP+ + H2O (DoxA catalyzes three steps in the daunorubicin/doxorubicin biosynthesis pathway: hydroxylation at C13 of 13-deoxycarminomycin and 13-deoxydaunorubicin, oxidation at C-13 of 13-dihydrocarminomycin and 13-dihydrodaunorubicin and the hydroxylation at C-14 of daunorubicin); Streptomyces sp. [Dickens 1997]
- daunorubicin + NADPH + H+ + O2 -> doxorubicin + NADP+ + H2O; Streptomyces peucetius, Streptomyces peucetius ATCC 27952 [Rimal 2015]
- daunorubicin + NADPH + H+ + O2 -> doxorubicin + NADP+ + H2O (DoxA catalyzes three steps in the daunorubicin/doxorubicin biosynthesis pathway: hydroxylation at C13 of 13-deoxycarminomycin and 13-deoxydaunorubicin, oxidation at C-13 of 13-dihydrocarminomycin and daunorubicinol and the hydroxylation at C-14 of daunorubicin. It appears that the primary function of DoxA is to catalyze the enzymatic conversion of 13-deoxydaunorubicin to daunorubicin via daunorubicinol); Streptomyces sp. [Walczak 1999]

Substrates and products:
- daunomycinone (daunomycin aglycone), carminomycin, 13-dihydrocarminomycin, idarubicin, and aklavin are not apparent substrates for DoxA; Streptomyces sp. [Dickens 1996]
- the enzyme shows broad substrate specificity for anthracycline glycone substrates. DoxA has a strong preference for 4-methoxyanthracycline intermediates over their 4-hydroxy analogues as well as a preference for hydroxylation of the C-13 position over the C-14 position; Streptomyces sp. [Walczak 1999]
- 13-deoxycarminomycin + NADPH + H+ + O2 -> 13-dihydrocarminomycin + NADP+ + H2O; Streptomyces sp. [Dickens 1997, Walczak 1999]
- 13-deoxydaunorubicin + NADPH + H+ + O2 -> 13-dihydrodaunorubicin + NADP+ + H2O (product: i.e. daunorubicinol); Streptomyces sp. [Dickens 1997]
- 13-deoxydaunorubicin + NADPH + H+ + O2 -> daunorubicinol + NADP+ + H2O; Streptomyces sp. [Walczak 1999]
- 13-dihydrocarminomycin + NADPH + H+ + O2 -> carminomycin + NADP+ + H2O; Streptomyces sp. [Dickens 1997, Walczak 1999]
- 13-dihydrodaunorubicin + NADPH + H+ + O2 -> daunorubicin + NADP+ + 2 H2O (i.e. daunorubicinol); Streptomyces sp. [Dickens 1997]
- daunomycin + NADPH + H+ + O2 -> doxorubicin + NADP+ + H2O; Streptomyces sp. [Dickens 1997]
- daunorubicin + NADPH + H+ + O2 -> doxorubicin + NADP+ + H2O; Streptomyces sp. [Walczak 1999]
- resveratrol + NADPH + H+ + O2 -> piceatannol + NADP+ + H2O (DoxA along with accessory enzymes ferrdoxin reductase and ferredoxin from spinach hydroxylates resveratrol at the 3'-position in vitro to produce piceatannol); Streptomyces peucetius [Rimal 2018]

Cofactors:
- cytochrome P-450 (cytochrome P-450-dependent monooxygenase); Streptomyces sp., Streptomyces peucetius [Walczak 1999, Lomovskaya 1999]
- cytochrome P450; Streptomyces peucetius [Rimal 2015]
- NADPH; Streptomyces sp., Streptomyces peucetius [Walczak 1999, Rimal 2015]
- NADPH (reduced flavin adenine dinucleotide, reduced flavin mononucleotide, and NADH do not substitute for NADPH in these reactions); Streptomyces sp. [Dickens 1997]

Inhibitors (-):
- high ionic strength buffers containing 100 mM sodium phosphate, also strongly inhibits DoxA activity. This effect is partially reversible after exchange into low ionic strength buffers, such as 20 mM N-(2-hydroxyethyl)piperazine-N9-(2-ethanesulfonic acid) (HEPES) or 10 mM sodium phosphate (pH 7.5). No inhibition: 4-methylpyrazole (1 or 5 mM), rhodomycin D (1-5 mM); Streptomyces sp. [Walczak 1999]
- dithiothreitol (strongly inhibitory, inhibition is reversible after desalting); Streptomyces sp. [Walczak 1999]
- doxorubicin (completely inhibits DoxA activity at both 1 and 5 mM, competitive with respect to daunorubicinol oxidation); Streptomyces sp. [Walczak 1999]
- quinidine (inhibits DoxA oxidation of daunorubicinol by 11% at 1 mM. At 5 mM, it inhibits at more than 95%); Streptomyces sp. [Walczak 1999]
- sulfaphenazole (inhibits DoxA oxidation of daunorubicinol by 20% at 1 mM. At 5 mM, it inhibits at more than 95%); Streptomyces sp. [Walczak 1999]
- troleandomycin (inhibits DoxA oxidation of daunorubicinol by 35% at 1 mM. At 5 mM, it inhibits at more than 95%); Streptomyces sp. [Walczak 1999]

Ki:
- 0.021 mM for doxorubicin (pH 7.5, 30°C); Streptomyces sp. [Walczak 1999]

KM:
- 0.0009 mM for daunorubicin (pH 7.5, 30°C); Streptomyces sp. [Walczak 1999]
- 0.0011 mM for 13-deoxydaunorubicin (pH 7.5, 30°C); Streptomyces sp. [Walczak 1999]
- 0.0025 mM for 13-deoxycarminomycin (pH 7.5, 30°C); Streptomyces sp. [Walczak 1999]
- 0.0046 mM for 13-dihydrodaunorubicin (pH 7.5, 30°C); Streptomyces sp. [Walczak 1999]

kcat:
- 0.00012 s-1 for daunorubicin (pH 7.5, 30°C); Streptomyces sp. [Walczak 1999]
- 0.00026 s-1 for 13-deoxycarminomycin (pH 7.5, 30°C); Streptomyces sp. [Walczak 1999]
- 0.024 s-1 for 13-deoxydaunorubicin (pH 7.5, 30°C); Streptomyces sp. [Walczak 1999]
- 0.63 s-1 for 13-dihydrodaunorubicin (pH 7.5, 30°C); Streptomyces sp. [Walczak 1999]

kcat/KM:
- 0.104 mM-1 s-1 for 13-deoxycarminomycin (pH 7.5, 30°C); Streptomyces sp. [Walczak 1999]
- 0.133 mM-1 s-1 for daunorubicin (pH 7.5, 30°C); Streptomyces sp. [Walczak 1999]
- 136.9 mM-1 s-1 for 13-dihydrodaunorubicin (pH 7.5, 30°C); Streptomyces sp. [Walczak 1999]
- 21.81 mM-1 s-1 for 13-deoxydaunorubicin (pH 7.5, 30°C); Streptomyces sp. [Walczak 1999]

Specific activity:
- 0.0006 µmol/min/mg (pH 7.5, 30°C, 13-oxidation of daunorubicinol to daunorubicin); Streptomyces sp. [Walczak 1999]

Function:
- protein-protein interaction and docking analysis of recombinant enzymes, structure homology modeling, DoxA active site structure, overview. Enzyme DoxA interacts with ist redox partners FDX1, FDR2, and FDX3; Streptomyces peucetius [Rimal 2015]
- malfunction (the block in the SPDHC mutant is probably due to a defective C-13 oxidation activity of DoxA. Since this mutant accumulates 13-dihydrocarminomycin, the C-13 hydroxylation activity of DoxA is probably not affected); Streptomyces peucetius [Vetrive 2001]
- physiological function (DoxA catalyzes three steps in the daunorubicin/doxorubicin biosynthesis pathway: hydroxylation at C13 of 13-deoxycarminomycin and 13-deoxydaunorubicin, oxidation at C-13 of 13-dihydrocarminomycin and 13-dihydrodaunorubicin and the hydroxylation at C-14 of daunorubicin. It appears that the primary function of DoxA is to catalyze the enzymatic conversion of 13-deoxydaunorubicin to daunorubicin via daunorubicinol); Streptomyces sp. [Walczak 1999]
- physiological function (the cytochrome P450 monoxygenase DoxA is responsible for the hydroxylation of daunorubicin into doxorubicin); Streptomyces peucetius [Rimal 2015]

Source tissue:
- mycelium; Streptomyces sp. [Walczak 1999]

Subunits:
- x * 46096, calculated from sequence; Streptomyces sp. [Dickens 1996]
- monomer (1 * 46096, calculated from sequence); Streptomyces sp., Streptomyces peucetius [Walczak 1999, Lomovskaya 1999]
- monomer (1 * 47000, SDS-PAGE); Streptomyces sp. [Walczak 1999]

Molecular weight:
- 46096 Da (1 * 46096, calculated from sequence); Streptomyces sp., Streptomyces peucetius [Walczak 1999, Lomovskaya 1999]
- 46096 Da (x * 46096, calculated from sequence); Streptomyces sp. [Dickens 1996]
- 47000 Da (1 * 47000, SDS-PAGE); Streptomyces sp. [Walczak 1999]

pH optimum:
- 7.5; Streptomyces sp. [Walczak 1999]

Temperature optimum:
- 30 °C; Streptomyces sp. [Walczak 1999]

Thermal stability:
- 22 °C (stable for 1 h in presence of 20% (vol/vol) glycerol. All activity is lost after 30 min at room temperature in the absence of glycerol); Streptomyces sp. [Walczak 1999]

Storage:
- 4°C, 20% (v/v) glycerol, 7 days, no appreciable loss of activity; Streptomyces sp. [Walczak 1999]

Cloning:
- doxA expression in Streptomyces peucetius; Streptomyces peucetius [Lomovskaya 1999]
- expression in Streptomyces lividans TK24; Streptomyces sp. [Dickens 1996]
- recombinant overexpression of His-tagged enzyme DoxA along with its His-tagged redox partners from Streptomyces peucetius FDX1, FDR2, and FDX3, and the putidaredoxin and putidaredoxin reductase from Pseudomonas putida, that are essential equivalents of the class I type of bacterial electron-transport system, in Escherichia coli strain BL21(DE3) harboring the GroES/EL-expressing plasmid pGro7; Streptomyces peucetius [Rimal 2015]

Purification:
- recombinant His-tagged enzyme DoxA from Escherichia coli, copurification with His-tagged FDX1, FDR2, FDX3, and putidaredoxin and putidaredoxin reductase from Pseudomonas putida from Escherichia coli by cobalt affinity chromatography and ultrafiltration; Streptomyces peucetius [Rimal 2015]
- the recombinant DoxA is purified to homogeneity from Streptomyces lividans transformed with a plasmid containing the Streptomyces sp. strain C5 doxA gene under the control of the strong SnpR-activated snpA promoter; Streptomyces sp. [Walczak 1999]

Names used:
- CYP109A2; Streptomyces peucetius [Rimal 2018]
- DoxA; Streptomyces sp., Streptomyces peucetius [Dickens 1996, Dickens 1997, Walczak 1999, Lomovskaya 1999, Vetrive 2001, Rimal 2015, Rimal 2018]
- DoxA monooxygenase; Streptomyces sp. [Walczak 1999]

References:
[Dickens 1996] Dickens, M.L.; Strohl, W.R. Isolation and characterization of a gene from Streptomyces sp. strain C5 that confers the ability to convert daunomycin to doxorubicin on Streptomyces lividans TK24 (1996), J. Bacteriol., 178, 3389-3395.
[Dickens 1997] Dickens, M.L.; Priestley, N.D.; Strohl, W.R. In vivo and in vitro bioconversion of epsilon-rhodomycinone glycoside to doxorubicin: functions of DauP, DauK, and DoxA (1997), J. Bacteriol., 179, 2641-2650.
[Walczak 1999] Walczak, R.J.; Dickens, M.L.; Priestley, N.D.; Strohl, W.R. Purification, properties, and characterization of recombinant Streptomyces sp. strain C5 DoxA, a cytochrome P-450 catalyzing multiple steps in doxorubicin biosynthesis (1999), J. Bacteriol., 181, 298-304.
[Lomovskaya 1999] Lomovskaya, N.; Otten, S.L.; Doi-Katayama, Y.; Fonstein, L.; Liu, X.C.; Takatsu, T.; Inventi-Solari, A.; Filippini, S.; Torti, F.; Colombo, A.L.; Hutchinson, C.R. Doxorubicin overproduction in Streptomyces peucetius: cloning and characterization of the dnrU ketoreductase and dnrV genes and the doxA cytochrome P-450 hydroxylase gene (1999), J. Bacteriol., 181, 305-318.
[Vetrive 2001] Vetrive,l K.S.; Dharmalingam, K. Isolation and characterization of stable mutants of Streptomyces peucetius defective in daunorubicin biosynthesis (2001), J. Genet., 80, 31-38.
[Rimal 2015] Rimal, H.; Lee, S.; Lee, J.; Oh, T. Understanding of real alternative redox partner of Streptomyces peucetius DoxA Prediction and validation using in silico and in vitro analyses (2015), Arch. Biochem. Biophys., 585, 64-74 .
[Rimal 2018] Rimal, H.; Yu, S.C.; Lee, J.H.; Tokutaro, Y.; Oh, T.J. Hydroxylation of resveratrol with DoxA in vitro an enzyme with the potential for the bioconversion of a bioactive stilbene (2018), J. Microbiol. Biotechnol., 28, 561-565 .